Phosphopantothenoylcysteine decarboxylase (PPCDC, UniProt Q96CD2)

Organism: Homo sapiens
Cofactors: 3 Flavin Mononucleotide
EC: 4.1.1.36
Copies in the complex: 3

Function:
Necessary for the biosynthesis of coenzyme A. Catalyzes the decarboxylation of 4-phosphopantothenoylcysteine to form 4'-phosphopantotheine.

Reactions catalysed:
4'-Phosphopantothenoylcysteine => Pantetheine 4'-phosphate + Carbon dioxide